MNXR178478: RXN0-6389.c

Reaction: EG11285-MONOMER (MNXM511683) + MONOMER0-4141 (MNXM570878) = G7345-MONOMER (MNXM521735) + MONOMER0-4147 (MNXM570879)
Not balanced or not checked.
Compounds:
- EG11285-MONOMER (MNXM511683; seedM:cpd29228)
- MONOMER0-4141 (MNXM570878; seedM:cpd29382)
- G7345-MONOMER (MNXM521735; seedM:cpd29279)
- MONOMER0-4147 (MNXM570879; seedM:cpd29383)

The same reaction in each source database:
- ModelSEED rxn28740 (RXN0-6389.c): EG11285-MONOMER + MONOMER0-4141 = G7345-MONOMER + MONOMER0-4147
